Calvin cycle in Rhodopseudomonas palustris (strain BisB18)

Class: Carbohydrate biosynthesis

Member: Fructose-1,6-bisphosphatase class 1, gene fbp (RPC_2899), UniProt Q213I9, EC 3.1.3.11
  beta-D-fructose 1,6-bisphosphate + H2O = beta-D-fructose 6-phosphate + phosphate [RHEA:11064]
  Cofactors: Mg(2+)
  Location: Cytoplasm
  Evidence for the pathway: by sequence model
